Pathway figure: Nerves promote tumour cell growth and survival The neural impact on tumors is mediated through sympathetic, parasympathetic, and sensory nerves, as indicated by solid lines in the diagram
Paper: Periampullary cancer and neurological interactions: current understanding and future research directions. Yuchen Wang, et al. Front Oncol. 2024;14(NA). PMC10985190, F2
Automatic matches of the figure's words to Homo sapiens gene names (unchecked): EGFR, ADRB2, METTL3, BDNF, NGF

Caption: Nerves promote tumour cell growth and survival The neural impact on tumors is mediated through sympathetic, parasympathetic, and sensory nerves, as indicated by solid lines in the diagram. Black lines with arrows signify activation, whereas red lines with dashes indicate inhibition. Cholinergic nerves activate ERK1/2 and AKT signaling molecules via M3 cholinergic receptors mediated by EGFR, and inhibition of pancreatic EGFR/MAPK and PI3K/AKT signaling pathways is achieved through M1. Sympathetic nerves, by releasing catecholamines, activate β2-adrenergic receptors (ADRB2) on tumor cells, subsequently stimulating PKA and ERK pathways. This promotes tumor cell proliferation and transformation and induces the secretion of NGF or BDNF. Neurotrophic factors bind to Trk receptors on peripheral nerve endings, promoting neuronal growth and branching. BDNF, through its interaction with TrkB receptors on tumor cells, activates MAP kinase and Akt pathways, enhancing tumor cell survival and proliferation. Dopamine from nerves synergizes with EGFR to activate the ERK pathway, thereby facilitating cell cycle progression and cell survival. Serine and glutamate from nerves assist in tumor cell glycolysis, protein synthesis, and maintaining mitochondrial activity. Abbreviations : Epidermal Growth Factor Receptor(EGFR), β2-Adrenergic Receptors(ADRB2), Nerve Growth Factor(NGF), Brain-Derived Neurotrophic Factor(BDNF), Muscarinic Acetylcholine Receptor M1(M1), Muscarinic Acetylcholine Receptor M3(M3), Dopamine Receptor D2(D2)
